Pathway figure: Signaling pathways critical for the roles and differentiation of Th9 cells and Treg cells in solid tumor
Paper: Critical Roles of Balanced T Helper 9 Cells and Regulatory T Cells in Allergic Airway Inflammation and Tumor Immunity. Muhua Huang, et al. J Immunol Res. 2021;2021:8816055. PMC7943311, Figure 6
Candidate Homo sapiens genes, from OCR of the figure and alias matching: IL7, CD40, CD28, FAS, STAT6, FOXP3, MTOR, FOXO1, HIF1A

Caption: Signaling pathways critical for the roles and differentiation of Th9 cells and Treg cells in solid tumor. Treg cells and Th9 cells receive signals through surface receptors such as TCR, CD28, and costimulatory molecules GITR and OX40, interacting with ligands on neighboring cells such as DCs and CD8+T cells. Engagement of the TCR complex and of the coreceptor CD28 activates the phosphoinositide 3-kinase- (PI (3) K-) Akt and mTOR pathways, which inactivate Foxo1. Expression of the Akt-insensitive Foxo1 mutant depletes tumor-associated activated Treg (aTreg) cells and activate CD8+T cell response in the mammary tumor model. In the mouse melanoma model, PI (3) K-Akt-mTOR signaling is activated by IL-7, which results in nuclear accumulation of Foxo1 and activation of STAT5 that binds to the p300 promoter to induce differentiation of Th9 cells and production of IL-9. OX40/OX40L engagement activates the AKT-mTOR pathway, which induces phosphorylation and nuclear exclusion of Foxo1 to inhibit Foxp3 induction. Activation of OX40 induces Treg cell apoptosis and increases the CD8+T cell/Treg cell ratio. OX40L can be induced by the dectin-1 signaling pathway. Dectin-1 activates DCs and induces a potent antitumor response that is dependent on Th9 cells and CD8+T cells. Activation of GITR by its ligand upregulates NF-κB to induce a repressive chromatin structure of the Foxp3 locus and consequently inhibit Treg cell differentiation. GITR/GITRL engagement improves antitumor activity and differentiation of Th9 cells by activating the NF-κB pathway and STAT6/p300. GITR/GITRL engagement also promotes IL-9-dependent enhancement of CD8+T cytotoxic T lymphocyte (CTL) response and increases the crosspresentation capacity of DCs. FAS/FAS ligand (FASL) signaling activates NF-κB and p38 mitogen-activated protein kinase (p38 MAPK) to promote Th9 cell differentiation, as well as IFN-γ producing CD8+T cell generation to enhance antitumor immunity in the Lewis lung carcinoma model. Activation of Fas by IL-2 and agonistic CD40 antibody (αCD40) results in Treg cell apoptosis in the renal adenocarcinoma (Renca) tumor model. Inhibition of the mTOR-hypoxia-inducible factor 1α (HIF1α) signaling pathway by histone deacetylase sirtuin1 (SIRT1) negatively regulates differentiation of Th9 cells in the melanoma tumor model. Inhibition of HIF1α by microRNA miR-145 suppresses differentiation of Th9 cells in the liver cancer malignant ascites model. HIF1α endows Treg cells with metabolic property that allows them to endure within the tumor. Specific ablation of HIF1α in Treg cells results in enhanced CD8+T cell suppression in the glioblastoma tumor model.
